Relations of Homo sapiens (R)-1,2-dimethyl-5,6-dihydroxy-tetrahydroisoquinoline in Recon X, through Pathway Commons
The pairs below are inferred automatically from reactions and complexes. Any citations are for those, not for the pair itself.

(R)-1,2-dimethyl-5,6-dihydroxy-tetrahydroisoquinoline is produced from (S)-salsolinol [PMID 11008878]; S-adenosyl-L-methionine [PMID 11008878].